Pathway: glycerophospholipid metabolism
Organism: Serratia marcescens

Class: Membrane lipid metabolism

Member: Glycerol-3-phosphate dehydrogenase [NAD(P)+], gene gpsA, UniProt Q8KRM1, EC 1.1.1.94
  dihydroxyacetone phosphate + NADH + H(+) => sn-glycerol 3-phosphate + NAD(+) [RHEA:11092]
  dihydroxyacetone phosphate + NADPH + H(+) => sn-glycerol 3-phosphate + NADP(+) [RHEA:11096]
  Location: Cytoplasm
  Function: Catalyzes the reduction of the glycolytic intermediate dihydroxyacetone phosphate (DHAP) to sn-glycerol 3-phosphate (G3P), the key precursor for phospholipid synthesis.
  Evidence for the pathway: by sequence model
